aliphatic glucosinolate S-oxygenase
KEGG ortholog K22324
Symbol: GS-OX
EC: 1.14.13.237

## Reactions catalysed
- Glucoiberverin + NADPH + H+ + Oxygen <=> Glucoiberin + NADP+ + H2O (R13773)
- Glucoerucin + NADPH + H+ + Oxygen <=> Glucoraphanin + NADP+ + H2O (R13775)

## Pathways
- Glucosinolate biosynthesis (map00966)
- Biosynthesis of secondary metabolites (map01110)

## Functional classification
- KEGG Orthology (KO) > Not Included in Pathway or Brite > Unclassified: metabolism > Enzymes with EC numbers
- Enzymes > 1. Oxidoreductases > 1.14  Acting on paired donors, with incorporation or reduction of molecular oxygen > 1.14.13  With NADH or NADPH as one donor, and incorporation of one atom of oxygen into the other donor > 1.14.13.237  aliphatic glucosinolate S-oxygenase

## Genes in model organisms
- Arabidopsis thaliana (thale cress): FMO_GS-OX5, FMO_GS-OX2, FMO_GS-OX3, FMO_GS-OX4, FMO_GS-OX1

## References
- Hansen BG et al. Identification of a flavin-monooxygenase as the S-oxygenating enzyme in aliphatic glucosinolate biosynthesis in Arabidopsis. Plant J 50:902-10 (2007) doi:10.1111/j.1365-313X.2007.03101.x
- Li J et al. Subclade of flavin-monooxygenases involved in aliphatic glucosinolate biosynthesis. Plant Physiol 148:1721-33 (2008) doi:10.1104/pp.108.125757
